S-(1,2-dicarboxyethyl)glutathione
Homo sapiens, Comparative Toxicogenomics Database, MeSH C041581

Effects on cell and tissue processes:
- [Zoledronic Acid affects regulation of cellular metabolic process] which results in decreased abundance of S-(1,2-dicarboxyethyl)glutathione, in Kidney Tubules, Proximal, Epithelial Cells, Cell Line (PMID 28871336)
